A compound

Properties:
  Formula: C24H38O11
  Exact mass: 502.2414
  Mol weight: 502.55

This compound is Eriojaposide A.
KEGG compound C17888

Cross-references:
  PubChem: 163311883
  KNApSAcK: C00045920
